Slc12a9 (MGI:MGI:1933532)
GO-CAM causal activity model. Organism: Mus musculus.

Other statements:
- Slc12a9 (located in membrane) [sequence orthology: PMID 11239002]